# The Vitamin A Receptor/Transporter (STRA6) Family (TC 2.A.90)

Transporter Classification Database family. Class 2: Electrochemical Potential-driven Transporters; subclass 2.A: Porters (uniporters, symporters, antiporters).

The bovine STRA6 (stimulated by retinoic acid-6) protein (668 aas) is a multispan integral membrane protein with 11-12 TMSs. Mammals contain multiple paralogues or partial paralogues showing regions of sequence similarity. These can be short (~200 aas) or long (1708 aas, EAW58841; the KIAA1528, isoform CRA_b of Homo sapiens; sequence similarity between residues 17-314 with residues 311-668 of STRA6). KIAA1528 has 5-6 putative N-terminal TMSs (residues 1-250) followed by an ~1500 residue long hydrophilic C-terminal region (Wolf 2007). These homologues do not show sequence similarity with any other proteins in TCDB. Vitamin A transporters play important roles in visual function and serve as membrane receptors for dietary Vitamin A uptake, storage, and transport to the eye (Martin Ask et al. 2021).

The bovine STRA6 homologue has been reported to be a receptor for retinol binding protein (RBP). It binds RBP with high affinity and apparently extracts the vitamin A from the RBP-vitamin A complex, transporting it into the cell (Kawaguchi et al., 2007). It is widely expressed in embryonic tissues and in adult organs. Homologues are found only in animals. STRA6 is essential for induction of vascular smooth muscle lineages in human embryonic cardiac outflow tract development (Zhou et al. 2023).

It has been suggested that STRA6 is a transmembrane pore which transports vitamin A bidirectionally between extra- and intracellular retinoid binding proteins and that vitamin A accumulation in cells is driven by coupling of transport with vitamin A esterification (Kelly and von Lintig 2015). Thus, it is not clear what the mechanisms of transport and energy coupling are.

Vitamin A has diverse biological functions and has been used to treat human diseases including vision diseases, skin diseases, and cancer. Both insufficient and excessive vitamin A uptake are detrimental. STRA6 can mediate both cellular vitamin A influx and efflux. Zhong et al. 2020 purified and identified STRA6-associated proteins and found that the major STRA6-associated protein is calmodulin, consistent with the cryogenic electron microscopy (cryo-EM) study of zebrafish STRA6 associated with calmodulin. They showed that increased calcium/calmodulin promotes cellular vitamin A efflux and suppresses vitamin A influx through STRA6. Also, calmodulin enhances the binding of apo-RBP to STRA6, and this enhancement is much more pronounced for apo-RBP than holo-RBP. Thus, calmodulin regulates STRA6's vitamin A influx vs efflux activity by modulating its preferential interaction with apo-RBP or holo-RBP (Zhong et al. 2020).

Loss-of-function studies in zebrafish and mouse models have unraveled the critical importance of STRA6 for vitamin A homeostasis of peripheral tissues. Impairment in vitamin A transport and uptake homeostasis are associated with diseases including type 2 diabetes and a microphthalmic syndrome known as Matthew Wood Syndrome (Kelly and von Lintig 2015).

Retinol-binding protein (RBP) is the sole carrier in the bloodstream for hydrophobic retinol, the main form in which vitamin A is transported. The integral membrane receptor, STRA6, mediates cellular uptake of vitamin A by recognizing RBP-retinol to trigger release and internalization of retinol. Chen et al. 2016 presented the structure of zebrafish STRA6, determined to 3.9-angstrom resolution by single-particle cryo-electron microscopy. STRA6 has one intramembrane and nine transmembrane helices in an intricate dimeric assembly. Calmodulin is bound tightly to STRA6 in a noncanonical arrangement. Residues involved with RBP binding map to an archlike structure that covers a deep lipophilic cleft. This cleft is open to the membrane, suggesting a possible mode for internalization of retinol through direct diffusion into the lipid bilayer.

The reaction catalyzed (reversibly?) by STRA6 is:

vitamin A (out) → vitamin A (in)